Organism: Pyrobaculum neutrophilum (strain DSM 2338 / JCM 9278 / NBRC 100436 / V24Sta) (Thermoproteus neutrophilus)

Member: Pyridoxal 5'-phosphate synthase subunit PdxT, gene pdxT (Tneu_0268), UniProt B1YB90, EC 4.3.3.6, 3.5.1.2
  aldehydo-D-ribose 5-phosphate + D-glyceraldehyde 3-phosphate + L-glutamine = pyridoxal 5'-phosphate + L-glutamate + phosphate + 3 H2O + H(+) [RHEA:31507]
  L-glutamine + H2O = L-glutamate + NH4(+) [RHEA:15889]
  Function: Catalyzes the hydrolysis of glutamine to glutamate and ammonia as part of the biosynthesis of pyridoxal 5'-phosphate. The resulting ammonia molecule is channeled to the active site of PdxS.
  Evidence for the pathway: by sequence model

Pathway: pyridoxal 5'-phosphate biosynthesis (cofactor biosynthesis) in Pyrobaculum neutrophilum (strain DSM 2338 / JCM 9278 / NBRC 100436 / V24Sta) (Thermoproteus neutrophilus).
